beta3-Adrenergic receptor antagonist
KEGG drug group DG01463

Class
- Cardiovascular agent
- DG01466  Adrenergic receptor antagonist
- DG01464  beta-Adrenergic receptor antagonist

Members
- Alprenolol
- D07156  Alprenolol (INN)
- D01182  Alprenolol hydrochloride (JP18/USAN)
- Oxprenolol
- D08318  Oxprenolol (INN)
- D01806  Oxprenolol hydrochloride (JP18/USP)
- D00513  Pindolol (JP18/USP/INN)  <JP/US>
- Propranolol
- D08443  Propranolol (INN)
- D00483  Propranolol hydrochloride (JP18/USP)  <JP/US>
- Timolol
- D08600  Timolol (INN)
- D00378  Timolol (USAN)  <US>
- D00603  Timolol maleate (JP18/USP)  <JP/US>
- D00432  Nadolol (JP18/USP/INN)  <JP/US>
- D07181  Mepindolol (INN)
- Carteolol
- D07624  Carteolol (INN)
- D00599  Carteolol hydrochloride (JP18/USP)  <JP/US>
- Tertatolol
- D07182  Tertatolol (INN)
- D08572  Tertatolol hydrochloride
- Bopindolol
- D07537  Bopindolol (INN)
- D01794  Bopindolol malonate (JAN)
- Bupranolol
- D07590  Bupranolol (INN)
- D01454  Bupranolol hydrochloride (JP18)
- Penbutolol
- D08074  Penbutolol (INN)
- D00602  Penbutolol sulfate (JP18/USP)
- D07183  Cloranolol (INN)
- Labetalol
- D08106  Labetalol (INN)  <US>
- D00600  Labetalol hydrochloride (JP18/USP)  <JP/US>
- Carvedilol
- D00255  Carvedilol (JP18/USP/INN)  <JP/US>
- D03415  Carvedilol phosphate (USAN); Carvedilol phosphate hydrate (JAN)  <US>
- Levobunolol
- D08115  Levobunolol (INN)
- D01025  Levobunolol hydrochloride (JAN/USP)  <JP/US>
- Metipranolol
- D02374  Metipranolol (USAN/INN)
- D02081  Metipranolol hydrochloride
- Befunolol
- D07496  Befunolol (INN)
- D01512  Befunolol hydrochloride (JAN)
- Amosulalol
- D07451  Amosulalol (INN)
- D01469  Amosulalol hydrochloride (JP18)  <JP>
- Arotinolol
- D07465  Arotinolol (INN)
- D01830  Arotinolol hydrochloride (JP18)  <JP>
- D01504  Bufetolol hydrochloride (JP18)  <JP>
- D01691  Nipradilol (JAN/INN)  <JP>
- Medroxalol
- D04888  Medroxalol (USAN/INN)
- D04889  Medroxalol hydrochloride (USAN)
- Tilisolol
- D08598  Tilisolol (INN)
- D01795  Tilisolol hydrochloride (JAN)
- D01444  Bunitrolol hydrochloride (JAN)
- D02389  Primidolol (USAN/INN)
- D02765  Adaprolol maleate (USAN)
- D02834  Alprenoxime hydrochloride (USAN)
- D03170  Bucindolol hydrochloride (USAN)
- D03177  Bunolol hydrochloride (USAN)
- D03729  Dexpropranolol hydrochloride (USAN)
- D03759  Diacetolol hydrochloride (USAN)
- D04190  Flestolol sulfate (USAN)
- D05345  Pamatolol sulfate (USAN)
- D09843  Beradilol monoethyl maleate (JAN)
